MNXR205610: reaction in the MetaNetX namespace

Reaction: all-trans-4-hydroxyretinoate (MNXM1107685) + H(+) (MNXM1) + O2 (MNXM735438) + NADPH (MNXM738702) = NADP(+) (MNXM5) + all-trans-4-oxoretinoate (MNXM6902) + 2 H2O (WATER)
Mass and charge balanced.
Compounds:
- all-trans-4-hydroxyretinoate (MNXM1107685; chebi:134178), C20H27O3, charge -1, SMILES CC1=C(/C=C/C(C)=C/C=C/C(C)=C/C(=O)[O-])C(C)(C)CCC1O
- H(+) (MNXM1; mnx:PROTON), H, charge 1, SMILES [H+]
- O2 (MNXM735438; chebi:15379), O2, charge 0, SMILES O=O
- NADPH (MNXM738702; chebi:57783), C21H26N7O17P3, charge -4, SMILES NC(=O)C1=CN([C@@H]2O[C@H](COP(=O)([O-])OP(=O)([O-])OC[C@H]3O[C@@H](N4C=NC5=C4N=CN=C5N)[C@H](OP(=O)([O-])[O-])[C@@H]3O)[C@@H](O)[C@H]2O)C=CC1
- NADP(+) (MNXM5; chebi:58349), C21H25N7O17P3, charge -3, SMILES NC(=O)C1=CC=C[N+]([C@@H]2O[C@H](COP(=O)([O-])OP(=O)([O-])OC[C@H]3O[C@@H](N4C=NC5=C4N=CN=C5N)[C@H](OP(=O)([O-])[O-])[C@@H]3O)[C@@H](O)[C@H]2O)=C1
- all-trans-4-oxoretinoate (MNXM6902; chebi:134186), C20H25O3, charge -1, SMILES CC1=C(/C=C/C(C)=C/C=C/C(C)=C/C(=O)[O-])C(C)(C)CCC1=O
- H2O (WATER; mnx:WATER), H2O, charge 0, SMILES [H]O[H]

The same reaction in each source database:
- VMH HMR_6702: O2 + h + Nicotinamide adenine dinucleotide phosphate - reduced + 4-Hydroxyretinoic acid => 2 Water + Nicotinamide adenine dinucleotide phosphate + 4-oxo-Retinoic acid
